MNXR107287: D-3-Amino-isobutanoate:pyruvate aminotransferase, mitochondrial

Reaction: L-alanine + 2-methyl-3-oxopropanoate = (R)-3-amino-2-methylpropanoate + pyruvate
Mass and charge balanced.
Compounds:
- L-alanine (MNXM1105732; chebi:57972), C3H7NO2, charge 0, SMILES C[C@H]([NH3+])C(=O)[O-]
- 2-methyl-3-oxopropanoate (MNXM305; chebi:57700), C4H5O3, charge -1, SMILES CC(C=O)C(=O)[O-]
- (R)-3-amino-2-methylpropanoate (MNXM162802; chebi:57731), C4H9NO2, charge 0, SMILES C[C@H](C[NH3+])C(=O)[O-]
- pyruvate (MNXM23; chebi:15361), C3H3O3, charge -1, SMILES CC(=O)C(=O)[O-]
EC numbers: 2.6.1.40 ((R)-3-amino-2-methylpropionate--pyruvate transaminase)

The same reaction in each source database:
- BiGG D3AIBT: L-Alanine + 2-Methyl-3-oxopropanoate = Pyruvate + D-3-Amino-isobutanoate
- BiGG D3AIBTm (D-3-Amino-isobutanoate:pyruvate aminotransferase, mitochondrial): L-Alanine + 2-Methyl-3-oxopropanoate = Pyruvate + D-3-Amino-isobutanoate
- KEGG R02050 ((R)-3-amino-2-methylpropanoate:pyruvate aminotransferase): (R)-3-Amino-2-methylpropanoate + Pyruvate <=> 2-Methyl-3-oxopropanoate + L-Alanine
- Rhea 18393: (R)-3-amino-2-methylpropanoate + pyruvate = 2-methyl-3-oxopropanoate + L-alanine
- ModelSEED rxn01482 ((R)-3-Amino-2-methylpropanoate:pyruvate aminotransferase; R02050): Pyruvate + D-3-Amino-isobutanoate = L-Alanine + 3-Oxo-2-methylpropanoate
- VMH D3AIBTm: Pyruvate + D-3-Amino-isobutanoate => 2-methyl-3-oxopropanoate + L-alanine
